# BGLAP
Type: protein
Organism: Homo sapiens
Identifier: P02818
Protein name: Osteocalcin

Curated causal relations that act on it:
GGCX (Vitamin K-dependent gamma-carboxylase) up-regulates the activity of BGLAP by carboxylation.
  Evidence (PMID 31226734; Homo sapiens): Thus, vitamin K acts as a cofactor for GGCX via the vitamin K cycle and exerts physiological effects through its regulation of VKDPs [29]. More than 20 VKDPs have been found. Osteocalcin promotes bone formation, and blood coagulation factors II, VII, IX, and X activate blood coagulation. Matrix Gla protein suppresses cardiovascular calcification, and brain-expressed Gas 6 promotes neural differentiation [29]. GGCX is an enzyme that converts glutamic acid (Glu) residues to Gla residues, so that the Gla-containing proteins can exert various physiological actions such as blood coagulation and bone formation.

ETS2 (Protein C-ets-2) increases the expression of BGLAP by transcriptional regulation.
  Evidence (PMID 11175361; Mus musculus): Ets2 is expressed at high levels during the differentiation and matrix mineralization phases of MC3T3-E1 culture. In addition, several extracellular matrix (ECM) associated gene products are targets of Ets2. Some of these matrix associated genes include: bone sialoprotein, osteonectin, osteocalcin and osteopontin

RUNX2 (Runt-related transcription factor 2) increases the expression of BGLAP by transcriptional regulation (indirect).
  Evidence (PMID 9182762; Mus musculus, F9-12 cell, ROS-17/2.8 cell): Indeed, we identified Osf2/Cbfa1 binding sites in the promoter of four genes expressed only (the Osteocalcin genes) or highly (α1(I) collagen, Bsp, and Osteopontin) in osteoblasts. Each of these elements was able to bind Osf2/Cbfa1.
  Evidence (PMID 11331591; Homo sapiens): Tgf-beta inhibited the expression of the cbfa1 and osteocalcin genes, whose expression is controlled by cbfa1 in osteoblast-like cell lines. This inhibition was mediated by smad3, which interacts physically with cbfa1 and represses its transcriptional activity at the cbfa1-binding ose2 promoter sequence

RUNX2/EP300 (complex: EP300, RUNX2) increases the expression of BGLAP by transcriptional regulation (indirect).
  Evidence (PMID 12697832; Rattus norvegicus, ROS-17/2.8 cell): In agreement with our studies in ROS 17/2.8 cells, coexpression of p300 and Runx2/Cbfa1 resulted in marked enhancement of the OC promoter activity, further indicating that both factors cooperate to stimulate this promoter.

SMOC1 (SPARC-related modular calcium-binding protein 1) increases the expression of BGLAP by transcriptional regulation (indirect).
  Evidence (PMID 20359165; Homo sapiens): The expression of several osteoblast differentiation markers (ALP, COL1, OPN, ON, BSP and OC) was higher in SMOC1-overexpressing cells than in emptyvector-expressing cells

SP7 (Transcription factor Sp7) increases the expression of BGLAP by transcriptional regulation (indirect).
  Evidence (PMID 11792318; Mus musculus, C3H10T1/2 cell, C2C12 cell): To test whether Osx could activate typical osteoblast genes, we transfected an Osx expressing vector into both C2C12 and C3H10T1/2 cells. Our results showed that Osx produced an induction of osteocalcin RNA in both cell types.

CTSB (Cathepsin B) destabilizes BGLAP by cleavage at Gly58 (RYLYQWLgAPVPYPD), Arg95 (GFQEAYRrFYGPV).
  Evidence (PMID 9076588; in vitro): This study has been undertaken to compare the degradation of BGP by the cysteine proteinases cathepsins L, B, H, S, and the aspartic proteinase cathepsin D. Cathepsins B, L, H, and S readily cleave BGP at the G7-A8 bond; cathepsin L also cleaves at R43-R44; cathepsin B also cleaves at R44-F45; and cathepsin D cleaves only at A41-Y42.

CTSD (Cathepsin D) destabilizes BGLAP by cleavage at Ala92 (DHIGFQEaYRRFYGP).
  Evidence (PMID 9076588; in vitro): This study has been undertaken to compare the degradation of BGP by the cysteine proteinases cathepsins L, B, H, S, and the aspartic proteinase cathepsin D. Cathepsins B, L, H, and S readily cleave BGP at the G7-A8 bond; cathepsin L also cleaves at R43-R44; cathepsin B also cleaves at R44-F45; and cathepsin D cleaves only at A41-Y42.

CTSH (Pro-cathepsin H) destabilizes BGLAP by cleavage at Gly58 (RYLYQWLgAPVPYPD), Arg94 (IGFQEAYrRFYGPV).
  Evidence (PMID 9076588; in vitro): This study has been undertaken to compare the degradation of BGP by the cysteine proteinases cathepsins L, B, H, S, and the aspartic proteinase cathepsin D. Cathepsins B, L, H, and S readily cleave BGP at the G7-A8 bond; cathepsin L also cleaves at R43-R44; cathepsin B also cleaves at R44-F45; and cathepsin D cleaves only at A41-Y42.

CTSL (Procathepsin L) destabilizes BGLAP by cleavage at Arg94 (IGFQEAYrRFYGPV), Gly58 (RYLYQWLgAPVPYPD).
  Evidence (PMID 9076588; in vitro): This study has been undertaken to compare the degradation of BGP by the cysteine proteinases cathepsins L, B, H, S, and the aspartic proteinase cathepsin D. Cathepsins B, L, H, and S readily cleave BGP at the G7-A8 bond; cathepsin L also cleaves at R43-R44; cathepsin B also cleaves at R44-F45; and cathepsin D cleaves only at A41-Y42.

CTSS (Cathepsin S) destabilizes BGLAP by cleavage at Gly58 (RYLYQWLgAPVPYPD).
  Evidence (PMID 9076588; in vitro): This study has been undertaken to compare the degradation of BGP by the cysteine proteinases cathepsins L, B, H, S, and the aspartic proteinase cathepsin D. Cathepsins B, L, H, and S readily cleave BGP at the G7-A8 bond; cathepsin L also cleaves at R43-R44; cathepsin B also cleaves at R44-F45; and cathepsin D cleaves only at A41-Y42.

TGFB1 (Transforming growth factor beta-1 proprotein) represses the expression of BGLAP by transcriptional regulation (indirect).
  Evidence (PMID 11331591; Homo sapiens): Tgf-beta inhibited the expression of the cbfa1 and_ osteocalcin_ genes.